MNXR117200: TrmL

Reaction: S-adenosyl-L-homocysteine + a 5-carboxymethylaminomethyl-2'-O-methyluridine34 in tRNALeu + H(+) = S-adenosyl-L-methionine + a 5-carboxymethylaminomethyluridine34 in tRNA
Mass and charge balanced.
Compounds:
- S-adenosyl-L-homocysteine (MNXM1102167; chebi:57856), C14H20N6O5S, charge 0, SMILES NC1=NC=NC2=C1N=CN2[C@@H]1O[C@H](CSCC[C@H]([NH3+])C(=O)[O-])[C@@H](O)[C@H]1O
- a 5-carboxymethylaminomethyl-2'-O-methyluridine34 in tRNALeu (MNXM14850; metacycM:5-CarboxyMeAmMe-2-O-MeU34-tRNALeu), C13H17N3O14P2*2, charge -2, SMILES [*]OP(=O)([O-])OC[C@H]1O[C@@H](N2C=C(C[NH2+]CC(=O)[O-])C(=O)NC2=O)[C@H](OC)[C@@H]1OP(=O)([O-])O[*]
- H(+) (MNXM1; mnx:PROTON), H, charge 1, SMILES [H+]
- S-adenosyl-L-methionine (MNXM1363767; chebi:59789), C15H23N6O5S, charge 1, SMILES C[S+](CC[C@H]([NH3+])C(=O)[O-])C[C@H]1O[C@@H](N2C=NC3=C2N=CN=C3N)[C@H](O)[C@@H]1O
- a 5-carboxymethylaminomethyluridine34 in tRNA (MNXM729134; metacycM:tRNA-containing-5-CarbMeAminome-uridine), C12H15N3O14P2*2, charge -2, SMILES [*]OP(=O)([O-])OC[C@H]1O[C@@H](N2C=C(C[NH2+]CC(=O)[O-])C(=O)NC2=O)[C@H](O)[C@@H]1OP(=O)([O-])O[*]
EC numbers: 2.1.1.207 (tRNA (cytidine(34)-2'-O)-methyltransferase)

The same reaction in each source database:
- MetaCyc RXN-11865: S-adenosyl-L-methionine + a 5-carboxymethylaminomethyluridine34 in tRNALeu => a 5-carboxymethylaminomethyl-2'-O-methyluridine34 in tRNALeu + S-adenosyl-L-homocysteine + H+
- ModelSEED rxn22200 (TrmL; RXN-11865.c; S-adenosyl-L-methionine:tRNA (cytidine34/5-carboxymethylaminomethyluridine34-2'-O)-methyltransferase; methyltransferase yibK; tRNA (cytidine34-2'-O)-methyltransferase; tRNA (cytidine34/5-carboxymethylaminomethyluridine34-2'-O)-methyltransferase; tRNA methyltransferase L; yibK (gene name)): S-Adenosyl-L-methionine + 5-carbo-me-ami-me-ur-34-tRNALeu = S-Adenosyl-homocysteine + H+ + 5-CarboxyMeAmMe-2-O-MeU34-tRNALeu
